EC 1.7.1.17: FMN-dependent NADH-azoreductase (BRENDA) (part 1 of 2)
Reaction: anthranilate + N,N-dimethyl-1,4-phenylenediamine + 2 NAD+ = 2-(4-dimethylaminophenyl)diazenylbenzoate + 2 NADH + 2 H+
Class: Oxidoreductases > Acting on other nitrogenous compounds as donors > With NAD+ or NADP+ as acceptor
Synonyms: acpD, azo-dye reductase, AzoA, AzoR, AzoR1, azoreductase, AzoRo, AzrA, AzrG, flavin-containing oxygen-insensitive azoreductase, FMN-dependent methyl red reductase, FMN-dependent NADH-azo compound oxidoreductase, FMN-dependent NADH-azo reductase, FMN-dependent NADH-azoreductase, NADH-azoreductase

Protein:
- Lysinibacillus sphaericus, Escherichia coli, Enterococcus faecalis, Enterococcus faecalis ATCC 27274, Rhodococcus opacus, Rhodococcus opacus 1CP, Bacillus cereus, Enterococcus avium, Staphylococcus sp. MEH038S [Misal 2014, Feng 2015, Punj 2009, Qi 2017, Zahran 2019, Fazeliyan 2021]
- A0A0H4NXC5; Bacillus smithii, Bacillus smithii DSM 4216 [Valenzuela-Garcia 2020]
- A0A1B1KJ01; Rhodococcus opacus, Rhodococcus opacus 1CP [Qi 2016]
- A0A455X8R2; Alkalihalobacillus wakoensis, Alkalihalobacillus wakoensis A01 [Romero 2020]
- azoR (P41407); Escherichia coli [Ito 2005, Nakanishi 2001, Ito 2008, Mercier 2013, Langer 2013]
- azoR (Q7NWH3); Chromobacterium violaceum, Chromobacterium violaceum ATCC 12472 [Verma 2019]
- azoR (Q831B2); Enterococcus faecalis, Enterococcus faecalis ATCC 700802, Enterococcus faecalis ATCC 19433 [Liu 2007, Sun 2017, Chen 2008, Chen 2004]
- azoR (Q8E990); Shewanella oneidensis [Cao 2017]
- azoR (Q9X4K2); Geobacillus stearothermophilus [Matsumoto 2010]
- azoR1 (Q88IY3); Pseudomonas putida, Pseudomonas putida DSM 6125 [Correia 2011]
- azrA (Q0WXX2); Bacillus sp. B29, Bacillus sp. (in: Bacteria), Bacillus sp. (in: Bacteria) B29 [Ooi 2007, Ooi 2012]

Reaction and mechanism:
- anthranilate + N,N-dimethyl-1,4-phenylenediamine + 2 NAD+ = 2-(4-dimethylaminophenyl)diazenylbenzoate + 2 NADH + 2 H+ (ping-pong reaction mechanism); Escherichia coli [Ito 2005, Nakanishi 2001]
- anthranilate + N,N-dimethyl-1,4-phenylenediamine + 2 NAD+ = 2-(4-dimethylaminophenyl)diazenylbenzoate + 2 NADH + 2 H+ (ping-pong reaction mechanism. Enzymatic reaction involves an electron transfer from nicotinamide dinucleotide (NADH) to flavin mononucleotide (FMN) (ping) followed by a transfer from FMNH2 to the substrate (pong), key role of flavin); Escherichia coli [Mercier 2013]
- anthranilate + N,N-dimethyl-1,4-phenylenediamine + 2 NAD+ = 2-(4-dimethylaminophenyl)diazenylbenzoate + 2 NADH + 2 H+ ping-pong reaction mechanism, overview; Escherichia coli [Ito 2008]

Natural substrates and products:
- 2-(4-dimethylaminophenyl)diazenylbenzoate + 2 NADH + 2 H+ -> anthranilate + N,N-dimethyl-1,4-phenylenediamine + 2 NAD+ (i.e. azo dye methyl red); Escherichia coli [Ito 2005, Nakanishi 2001, Mercier 2013]
- 2-(4-dimethylaminophenyl)diazenylbenzoate + 2 NADH + 2 H+; comment, then products: i.e. azo dye methyl red anthranilate + N,N-dimethyl-1,4-phenylenediamine + 2 NAD+; Escherichia coli [Ito 2008]
- 4-(dimethylamino)azobenzene + NADH + H+ -> N,N-dimethyl-1,4-phenylenediamine + aniline + NAD+; Rhodococcus opacus, Rhodococcus opacus 1CP [Qi 2016]
- 7-nitrocoumarin-3-carboxylic acid + NADH + H+ -> 7-aminocoumarin-3-carboxylic acid + NAD+ + H2O; Escherichia coli [Mercier 2013]
- acid red 88 + NADH + H+ <=> ? + NAD+; Bacillus smithii, Bacillus smithii DSM 4216 [Valenzuela-Garcia 2020]
- anthranilate + N,N-dimethyl-1,4-phenylenediamine + 2 NAD+ -> 2-(4-dimethylaminophenyl)diazenylbenzoate + 2 NADH + 2 H+; Staphylococcus sp. MEH038S [Fazeliyan 2021]
- Congo red + NADH + H+ <=> ? + NAD+; Bacillus smithii, Bacillus smithii DSM 4216 [Valenzuela-Garcia 2020]
- methyl orange + NADH + H+ <=> ? + NAD+; Bacillus smithii, Bacillus smithii DSM 4216 [Valenzuela-Garcia 2020]
- methyl red + NADH + H+ <=> ? + NAD+; Bacillus smithii, Bacillus smithii DSM 4216 [Valenzuela-Garcia 2020]
- orange II + NADH + H+ <=> ? + NAD+; Bacillus smithii, Bacillus smithii DSM 4216 [Valenzuela-Garcia 2020]

Substrates and products:
- AzoR utilizes NADH but not NADPH as an electron donor and binds FMN as a flavin cofactor; Escherichia coli [Ito 2005]
- enzyme additionally acts as nitroreductase and selectively reduces the nitro group of 2-nitrophenol, 4-nitrobenzoic acid, 2-nitro-benzaldehyde and 3-nitrophenol; Lysinibacillus sphaericus [Misal 2014]
- free enzyme has no activity with azobenzene, 4-phenylazophenol, Allura Red, Amido Black, Reactive Orange, Para Red, Chlorazol Black and Methyl Orange; Rhodococcus opacus, Rhodococcus opacus 1CP [Qi 2017]
- no activity with Ponceau SX. Recombinant AcpD reaction follows a ping-pong mechanism requiring 2 mol of NADH to reduce 1 mol of methyl red into 2-aminobenzoic acid and N,N'-dimethyl-p-phenylenediamine. On the other hand, the gene product cannot convert holo-acyl carrier protein into the apo form under either in vitro or in vivo conditions. These data indicate that the acpD gene product is not acyl carrier protein phosphodiesterase but an azoreductase; Escherichia coli [Nakanishi 2001]
- the enzyme shows a negligible ability to use molecular oxygen as an electron acceptor; Alkalihalobacillus wakoensis, Alkalihalobacillus wakoensis A01 [Romero 2020]
- 1,2-naphthoquinone + 2 NADH + 2 H+ -> ?; Alkalihalobacillus wakoensis, Alkalihalobacillus wakoensis A01 [Romero 2020]
- 1,4-naphthoquinone + 2 NADH + 2 H+ -> ?; Alkalihalobacillus wakoensis, Alkalihalobacillus wakoensis A01 [Romero 2020]
- 1-(2-pyridylazo)-2-naphthol + 2 NADH + 2 H+ -> pyridin-2-amine + 1-aminonaphthalen-2-ol + 2 NAD+; Bacillus sp. B29 [Ooi 2007]
- 2-(4-dimethylaminophenyl)diazenylbenzoate + 2 NADH + 2 H+ -> anthranilate + N,N-dimethyl-1,4-phenylenediamine + 2 NAD+ (i.e. azo dye methyl red, via a diazene intermediate); Escherichia coli [Mercier 2013]
- 2-(4-dimethylaminophenyl)diazenylbenzoate + 2 NADH + 2 H+ i.e. azo dye methyl red; products: anthranilate + N,N-dimethyl-1,4-phenylenediamine + 2 NAD+; Escherichia coli [Ito 2008]
- 2-(4-dimethylaminophenylazo) benzoic acid + NADH + H+ -> N,N'-dimethyl-p-phenylenediamine + 2-aminobenzoic acid + NAD+ (i.e. methyl red); Rhodococcus opacus, Rhodococcus opacus 1CP [Qi 2016]
- 4'-(diethylamino)-azobenzene-2-carboxylic acid + 2 NADH + 2 H+ -> 2-aminobenzoic acid + N,N-diethyl-p-phenylenediamine + 2 NAD+ (i.e. ethyl red); Geobacillus stearothermophilus [Matsumoto 2010]
- 4'-(dimethylamino)-azobenzene-2-carboxylic acid + 2 NADH + 2 H+ -> 2-aminobenzoic acid + N,N-dimethyl-p-phenylenediamine + 2 NAD+ (i.e. methyl red); Escherichia coli, Bacillus sp. B29, Geobacillus stearothermophilus, Enterococcus faecalis, Enterococcus faecalis ATCC 700802, Enterococcus faecalis ATCC 27274 [Nakanishi 2001, Ooi 2007, Matsumoto 2010, Sun 2017, Langer 2013, Punj 2009, Chen 2008]
- 4'-(dimethylamino)-azobenzene-2-carboxylic acid + 2 NADPH + 2 H+ -> 2-aminobenzoic acid + N,N-dimethyl-p-phenylenediamine + 2 NADP+ (i.e. methyl red); Enterococcus faecalis, Enterococcus faecalis ATCC 27274, Enterococcus faecalis ATCC 19433 [Punj 2009, Chen 2004]
- 4-(dimethylamino)azobenzene + NADH + H+ -> N,N-dimethyl-1,4-phenylenediamine + aniline + NAD+ (i.e. methyl yellow); Rhodococcus opacus, Rhodococcus opacus 1CP [Qi 2016]
- 7-nitrocoumarin-3-carboxylic acid + 2 NADH + 2 H+ -> 7-aminocoumarin-3-carboxylic acid + NAD+ + H2O (via 7-nitrosocoumarin-3-carboxylic acid and 7-hydroxylaminocoumarin-3-carboxylic acid intermediates); Escherichia coli [Mercier 2013]
- acid red 88 + 2 NADH + 2 H+ -> 4-aminobenzene-1-sulfonic acid + 1-aminonaphthalen-2-ol + 2 NAD+; Bacillus sp. B29, Geobacillus stearothermophilus [Ooi 2007, Matsumoto 2010]
- active site structure analysis and substrate specificity, Azo compound binding structure, overview; products: (not stated); Escherichia coli [Ito 2008]
- Allura Red + NADH + H+ -> ? (substrate for immobilized enzyme (catalyst meso-cellular foam-A) only); Rhodococcus opacus, Rhodococcus opacus 1CP [Qi 2017]
- amaranth + 2 NADH + 2 H+ -> 4-aminonaphthalene-1-sulfonic acid + 4-amino-3-hydroxynaphthalene-2,7-disulfonic acid + 2 NAD+; Lysinibacillus sphaericus, Enterococcus faecalis, Enterococcus faecalis ATCC 19433, Chromobacterium violaceum, Chromobacterium violaceum ATCC 12472, Escherichia coli, Bacillus cereus, Enterococcus avium [Misal 2014, Chen 2004, Verma 2019, Zahran 2019]
- amaranth + 2 NADPH + 2 H+ -> 4-aminonaphthalene-1-sulfonic acid + 4-amino-3-hydroxynaphthalene-2,7-disulfonic acid + 2 NADP+; Lysinibacillus sphaericus [Misal 2014]
- brilliant black + 2 NADH + 2 H+ -> ?; Escherichia coli, Enterococcus faecalis, Bacillus cereus [Zahran 2019]
- Brilliant Black + NADH + H+ -> ? (low activity); Rhodococcus opacus, Rhodococcus opacus 1CP [Qi 2017]
- congo red + 2 NADH + 2 H+ -> ? + 2 NAD+; Geobacillus stearothermophilus [Matsumoto 2010]
- ethyl red + 2 NADH + 2 H+ -> anthranilate + N,N-diethyl-1,4-phenylenediamine + 2 NAD+; Escherichia coli [Nakanishi 2001]
- fast red E + 2 NADH + 2 H+ -> 4-aminonaphthalene-1-sulfonic acid + 5-amino-6-hydroxynaphthalene-2-sulfonic acid + 2 NAD+; Lysinibacillus sphaericus [Misal 2014]
- fast red E + 2 NADPH + 2 H+ -> 4-aminonaphthalene-1-sulfonic acid + 5-amino-6-hydroxynaphthalene-2-sulfonic acid + 2 NADP+; Lysinibacillus sphaericus [Misal 2014]
- menadione + 2 NADH + 2 H+ -> ?; Alkalihalobacillus wakoensis, Alkalihalobacillus wakoensis A01 [Romero 2020]
- menadione + 2 NADH + 2 H+ -> ? + 2 NAD+; Escherichia coli [Nakanishi 2001]
- methyl orange + 2 NADH + 2 H+ -> ?; Chromobacterium violaceum, Chromobacterium violaceum ATCC 12472 [Verma 2019]
- methyl orange + NADH + H+ -> ? (substrate for immobilized enzyme (catalyst meso-cellular foam-A) only); Rhodococcus opacus, Rhodococcus opacus 1CP [Qi 2017]
- methyl red + 2 NADH + 2 H+ -> ?; Chromobacterium violaceum, Chromobacterium violaceum ATCC 12472 [Verma 2019]
- Methyl Red + NADH + H+ -> 2-aminobenzoic acid + N,N-dimethyl-1,4-phenylenediamine + NAD+; Shewanella oneidensis [Cao 2017]
- methyl red + NADH + H+ -> ? (substrate for immobilized enzyme (catalyst meso-cellular foam-A) only); Rhodococcus opacus, Rhodococcus opacus 1CP [Qi 2017]
- orange G + 2 NADH + 2 H+ -> aniline + 8-amino-7-hydroxynaphthalene-1,3-disulfonic acid + 2 NAD+; Lysinibacillus sphaericus [Misal 2014]
- orange G + 2 NADPH + 2 H+ -> aniline + 8-amino-7-hydroxynaphthalene-1,3-disulfonic acid + 2 NADP+; Lysinibacillus sphaericus, Enterococcus faecalis, Enterococcus faecalis ATCC 19433 [Misal 2014, Chen 2004]
- orange I + 2 NADH + 2 H+ -> 4-aminobenzene-1-sulfonic acid + 4-aminonaphthalen-1-ol + 2 NAD+; Bacillus sp. B29, Geobacillus stearothermophilus [Ooi 2007, Matsumoto 2010]
- Orange I + 2 NADH + 2 H+ -> ?; Alkalihalobacillus wakoensis, Alkalihalobacillus wakoensis A01 [Romero 2020]
- orange II + 2 NADPH + 2 H+ -> 4-aminobenzene-1-sulfonic acid + 1-aminonaphthalen-2-ol + 2 NADP+ + 2 NAD+; Enterococcus faecalis, Enterococcus faecalis ATCC 19433 [Chen 2004]
- ponceau BS + 2 NADH + 2 H+ -> ? + 2 NAD+; Enterococcus faecalis, Enterococcus faecalis ATCC 19433 [Chen 2004]
- ponceau S + 2 NADH + 2 H+ -> ? + 2 NAD+; Enterococcus faecalis [Chen 2004]
- Reactive black 5 + 2 NADH + 2 H+ -> n-hydroxy-benzenamine + dimethyl phthalate + phenylethyl alcohol + 4-methylphenol + 3-(methylthio)propanoic acid methyl ester + 2 NAD+; Staphylococcus sp. MEH038S [Fazeliyan 2021]
- Reactive Orange + NADH + H+ -> ? (substrate for immobilized enzyme (catalyst meso-cellular foam-A) only); Rhodococcus opacus [Qi 2017]
- sunset yellow + 2 NADH + 2 H+ -> ?; Enterococcus avium [Zahran 2019]
- tartrazine + 2 NADH + 2 H+ -> ?; Escherichia coli, Enterococcus faecalis, Bacillus cereus [Zahran 2019]

Cofactors:
- AzoR utilizes NADH but not NADPH as an electron donor and binds FMN as a flavin cofactor; Escherichia coli [Ito 2005]
- no activity with NADPH; Escherichia coli, Rhodococcus opacus [Nakanishi 2001, Qi 2016]
- no cofactor: 8-amino-8-demethyl-riboflavin mononucleotide; Escherichia coli [Langer 2013]
- no cofactor: NADPH; Escherichia coli, Enterococcus faecalis [Nakanishi 2001, Chen 2004]
- FAD (60% of the activity with FMN. FAD is stably retained in the enzyme molecule without degradation to FMN); Bacillus sp. (in: Bacteria) [Ooi 2012]
- FAD (about 50% of the activity with FMN); Escherichia coli [Nakanishi 2001]
- FAD (can partially substitute for FMN); Escherichia coli [Nakanishi 2001]
- FADH2; Lysinibacillus sphaericus [Misal 2014]
- FMN; Escherichia coli, Geobacillus stearothermophilus, Enterococcus faecalis, Bacillus sp. (in: Bacteria), Alkalihalobacillus wakoensis, Rhodococcus opacus, Shewanella oneidensis, Staphylococcus sp. MEH038S [Nakanishi 2001, Matsumoto 2010, Liu 2007, Langer 2013, Ooi 2012, Romero 2020, Qi 2017, Cao 2017, Fazeliyan 2021]
- FMN (FMN is present in the enzyme as a coenzyme and is not covalently bound to the enzyme); Bacillus smithii [Valenzuela-Garcia 2020]
- FMN (FMN is required for folding, stability and activity); Chromobacterium violaceum [Verma 2019]
- FMN (FMN is tightly bound to the protein moiety, and this interaction is essential for the crystallization of AzoR); Escherichia coli [Ito 2005]
- FMN (Km value 0.003 mM); Enterococcus faecalis [Punj 2009]
- FMN (a flavin-containing enzyme the enzyme binds 1 FMN per subunit); Rhodococcus opacus [Qi 2016]
- FMN (absolutely dependent on, no activity without FMN); Escherichia coli [Nakanishi 2001]
- FMN (adding FMN as cofactor significantly improves the azodye-reducing activity of the cytosolic extract); Escherichia coli, Bacillus cereus, Enterococcus avium [Zahran 2019]
- FMN (contains 2 molecules of oxidized FMN per dimer); Bacillus sp. B29 [Ooi 2007]
- FMN (enzyme AzoR is strictly FMN dependent); Escherichia coli [Mercier 2013]
- FMN (one molecule of FMN per dimer); Enterococcus faecalis [Chen 2004]
- FMN (residues Trp105, Asn106, Leu107, Gly150, Gly151, Tyr153, Asn121 and Tyr129 are involved in binding the FMN isoalloxazine ring. Residue Trp105 is involved in FMN stabilization and destabilization); Enterococcus faecalis [Chen 2008]
- FMN coexistence of at least three FMN-containing components in wild-type AzoR, i.e. FMN emitting at 490 nm, 530 nm and 600 nm, respectively; Escherichia coli [Feng 2015]
- FMN enzyme-bound structure analysis, overview; Escherichia coli [Ito 2008]
- FMNH2; Lysinibacillus sphaericus [Misal 2014]
- NAD+; Bacillus smithii [Valenzuela-Garcia 2020]
- NADH; Escherichia coli, Bacillus sp. B29, Enterococcus faecalis, Bacillus smithii, Chromobacterium violaceum, Shewanella oneidensis, Bacillus cereus, Enterococcus avium, Staphylococcus sp. MEH038S [Ito 2005, Nakanishi 2001, Ito 2008, Mercier 2013, Ooi 2007, Sun 2017, Chen 2008, Chen 2004, Valenzuela-Garcia 2020, Verma 2019, Cao 2017, Zahran 2019, Fazeliyan 2021]
- NADH (180fold preferred over NADPH); Enterococcus faecalis [Punj 2009]
- NADH (NADH is the preferred cofactor); Lysinibacillus sphaericus [Misal 2014]
- NADH (dependent on); Rhodococcus opacus [Qi 2016]
- NADH (reaction with NADH is 13fold faster than with NADPH); Geobacillus stearothermophilus [Matsumoto 2010]
- NADH (the enzyme is strictly NADH-dependent); Alkalihalobacillus wakoensis [Romero 2020]
- NADPH; Lysinibacillus sphaericus [Misal 2014]
- NADPH (NADH is 180fold preferred over NADPH); Enterococcus faecalis [Punj 2009]
- NADPH (reaction with NADH is 13fold faster than with NADPH); Geobacillus stearothermophilus [Matsumoto 2010]
- roseoflavin mononucleotide (roseoflavin mononucleotide binds to the AzoR apoenzyme with an even higher affinity compared to that of the natural cofactor FMN. Roseoflavin mononucleotide binding does not affect the overall topology of the enzyme and also does not interfere with dimerization of AzoR. With roseoflavin mononucleotide, the holoenzyme shiws about 30% of wild-type activity); Escherichia coli [Langer 2013]

Metals and ions:
- Cu2+ (43% activation at 0.05 mM); Rhodococcus opacus [Qi 2016]
- Mn2+ (119% activation at 0.05 mM); Rhodococcus opacus [Qi 2016]

Inhibitors (-):
- the enzyme is oxygen-insensitive; Rhodococcus opacus [Qi 2016]
- Ca2+ (10% inhibition at 0.05 mM); Rhodococcus opacus [Qi 2016]
- dicoumarol; Escherichia coli [Nakanishi 2001]
- dicoumarol enzyme-bound structure analysis, overview; Escherichia coli [Ito 2008]
- Fe2+ (13% inhibition at 0.05 mM); Rhodococcus opacus [Qi 2016]
- Fe3+ (14% inhibition at 0.05 mM); Rhodococcus opacus [Qi 2016]
- guanidine hydrochloride (55% activity of azoreductase decreases at up to 2 M guanidine hydrochloride concentration while complete loss of activity is found at 3.5 M concentration); Chromobacterium violaceum [Verma 2019]
- Mg2+ (8% inhibition at 0.05 mM); Rhodococcus opacus [Qi 2016]
- Urea (50% activity is lost up to 2 M urea concentration and complete loss of activity is observed at 4 M urea); Chromobacterium violaceum [Verma 2019]
- Zn2+ (16% inhibition at 0.05 mM); Rhodococcus opacus [Qi 2016]

KM:
- nonlinear Michaelis-Menten kinetics; Rhodococcus opacus [Qi 2016]
- steady-state kinetic analysis; Escherichia coli [Nakanishi 2001]
- 0.002 mM for 4'-(dimethylamino)-azobenzene-2-carboxylic acid (cofactor roseoflavin mononucleotide, pH 7.4, 30°C); Escherichia coli [Langer 2013]
- 0.0107 mM for NADH (recombinant enzyme, pH 6.0, 25°C); Rhodococcus opacus [Qi 2016]
- 0.011 mM for 4'-(dimethylamino)-azobenzene-2-carboxylic acid (mutant R21G/N121A, pH 7.1, temperature not specified in the publication); Enterococcus faecalis [Sun 2017]
- 0.011 mM for 4'-(dimethylamino)-azobenzene-2-carboxylic acid (pH 7.2, 25°C); Enterococcus faecalis [Punj 2009]
- 0.01155 mM for Methyl red (wild type enzyme, at pH 7.4 and 30°C); Shewanella oneidensis [Cao 2017]
- 0.016 mM for 4'-(dimethylamino)-azobenzene-2-carboxylic acid (mutant R21G/N121Q, pH 7.1, temperature not specified in the publication); Enterococcus faecalis [Sun 2017]
- 0.016 mM for NADH (pH 7.4, 37°C); Lysinibacillus sphaericus [Misal 2014]
- 0.01603 mM for Methyl red (mutant enzyme F117A, at pH 7.4 and 30°C); Shewanella oneidensis [Cao 2017]
- 0.0179 mM for 2-(4-dimethylaminophenyl)diazenylbenzoate (recombinant enzyme, pH 7.4, 30°C); Escherichia coli [Nakanishi 2001]
- 0.018 mM for 4'-(dimethylamino)-azobenzene-2-carboxylic acid (pH 7.4, 30°C); Escherichia coli [Nakanishi 2001]
- 0.01928 mM for Methyl red (mutant enzyme Y119A, at pH 7.4 and 30°C); Shewanella oneidensis [Cao 2017]
- 0.02 mM for 4'-(dimethylamino)-azobenzene-2-carboxylic acid (mutant R21K, pH 7.1, temperature not specified in the publication); Enterococcus faecalis [Sun 2017]
- 0.024 mM for 4'-(dimethylamino)-azobenzene-2-carboxylic acid (pH 7.1, 23°C); Enterococcus faecalis [Chen 2004]
- 0.024 mM for 4'-(dimethylamino)-azobenzene-2-carboxylic acid (wild-type, pH 7.1, temperature not specified in the publication); Enterococcus faecalis [Sun 2017]
- 0.0247 mM for 4'-(dimethylamino)-azobenzene-2-carboxylic acid (mutant W105F, pH 7.1, 23°C); Enterococcus faecalis [Chen 2008]
- 0.025 mM for menadione (mutant enzyme W60A, at pH 8.5 and 25°C); Alkalihalobacillus wakoensis [Romero 2020]
- 0.0251 mM for 4'-(dimethylamino)-azobenzene-2-carboxylic acid (mutant W105H, pH 7.1, 23°C); Enterococcus faecalis [Chen 2008]
- 0.0254 mM for 4'-(dimethylamino)-azobenzene-2-carboxylic acid (wild-type, pH 7.1, 23°C); Enterococcus faecalis [Chen 2008]
- 0.027 mM for 4'-(dimethylamino)-azobenzene-2-carboxylic acid (cofactor FMN, pH 7.4, 30°C); Escherichia coli [Langer 2013]
- 0.02714 mM for NADH (mutant enzyme F117A, at pH 7.4 and 30°C); Shewanella oneidensis [Cao 2017]
- 0.0276 mM for 4'-(dimethylamino)-azobenzene-2-carboxylic acid (mutant W105Y, pH 7.1, 23°C); Enterococcus faecalis [Chen 2008]
- 0.0282 mM for 4'-(dimethylamino)-azobenzene-2-carboxylic acid (mutant W105Q, pH 7.1, 23°C); Enterococcus faecalis [Chen 2008]
- 0.029 mM for 4'-(dimethylamino)-azobenzene-2-carboxylic acid (mutant N121Q, pH 7.1, temperature not specified in the publication); Enterococcus faecalis [Sun 2017]
- 0.0296 mM for Methyl red (mutant enzyme R59A, at pH 7.4 and 30°C); Shewanella oneidensis [Cao 2017]
- 0.031 mM for 4'-(dimethylamino)-azobenzene-2-carboxylic acid (mutant R21K/N121A, pH 7.1, temperature not specified in the publication); Enterococcus faecalis [Sun 2017]
- 0.0316 mM for NADH (recombinant enzyme, pH 7.4, 30°C); Escherichia coli [Nakanishi 2001]
- 0.032 mM for NADH (pH 7.4, 30°C); Escherichia coli [Nakanishi 2001]
- 0.034 mM for 4'-(dimethylamino)-azobenzene-2-carboxylic acid (mutant R21K/N121Q, pH 7.1, temperature not specified in the publication); Enterococcus faecalis [Sun 2017]
- 0.034 mM for Amaranth (pH 7.4, 37°C); Lysinibacillus sphaericus [Misal 2014]
- 0.04338 mM for NADH (mutant enzyme H143A, at pH 7.4 and 30°C); Shewanella oneidensis [Cao 2017]
- 0.04809 mM for Methyl red (mutant enzyme R139A, at pH 7.4 and 30°C); Shewanella oneidensis [Cao 2017]
- 0.061 mM for 1,2-naphthoquinone (wild type enzyme, at pH 8.5 and 25°C); Alkalihalobacillus wakoensis [Romero 2020]
- 0.062 mM for 1,2-naphthoquinone (mutant enzyme W60A, at pH 8.5 and 25°C); Alkalihalobacillus wakoensis [Romero 2020]
- 0.064 mM for 1,4-Naphthoquinone (mutant enzyme W60A, at pH 8.5 and 25°C); Alkalihalobacillus wakoensis [Romero 2020]
- 0.06872 mM for Methyl red (mutant enzyme H143A, at pH 7.4 and 30°C); Shewanella oneidensis [Cao 2017]
- 0.069 mM for menadione (wild type enzyme, at pH 8.5 and 25°C); Alkalihalobacillus wakoensis [Romero 2020]
- 0.07676 mM for Methyl red (mutant enzyme S16A, at pH 7.4 and 30°C); Shewanella oneidensis [Cao 2017]
- 0.08 mM for NADH (mutant R21G/N121A, pH 7.1, temperature not specified in the publication); Enterococcus faecalis [Sun 2017]
- 0.082 mM for NADH (pH 7.2, 25°C); Enterococcus faecalis [Punj 2009]
- 0.09315 mM for Methyl red (mutant enzyme N96A, at pH 7.4 and 30°C); Shewanella oneidensis [Cao 2017]
- 0.097 mM for 1,4-Naphthoquinone (wild type enzyme, at pH 8.5 and 25°C); Alkalihalobacillus wakoensis [Romero 2020]
- 0.115 mM for NADH (mutant R21K/N121Q, pH 7.1, temperature not specified in the publication); Enterococcus faecalis [Sun 2017]
- 0.115 mM for Orange I (wild type enzyme, at pH 8.5 and 25°C); Alkalihalobacillus wakoensis [Romero 2020]
- 0.122 mM for NADH (mutant R21K, pH 7.1, temperature not specified in the publication); Enterococcus faecalis [Sun 2017]
- 0.14 mM for NADH (pH 7.1, 23°C); Enterococcus faecalis [Chen 2004]
- 0.143 mM for NADH (wild-type, pH 7.1, temperature not specified in the publication); Enterococcus faecalis [Sun 2017]
- 0.157 mM for Orange I (mutant enzyme W60A, at pH 8.5 and 25°C); Alkalihalobacillus wakoensis [Romero 2020]
- 0.158 mM for NADH (wild-type, pH 7.1, 23°C); Enterococcus faecalis [Chen 2008]
- 0.166 mM for NADH (mutant W105Y, pH 7.1, 23°C); Enterococcus faecalis [Chen 2008]
- 0.169 mM for NADH (mutant W105Q, pH 7.1, 23°C); Enterococcus faecalis [Chen 2008]
- 0.171 mM for NADH (mutant W105H, pH 7.1, 23°C); Enterococcus faecalis [Chen 2008]
- 0.175 mM for NADH (mutant W105F, pH 7.1, 23°C); Enterococcus faecalis [Chen 2008]
- 0.18777 mM for NADH (wild type enzyme, at pH 7.4 and 30°C); Shewanella oneidensis [Cao 2017]
- 0.19 mM for NADH (mutant R21G/N121Q, pH 7.1, temperature not specified in the publication); Enterococcus faecalis [Sun 2017]
- 0.2241 mM for NADH (mutant enzyme R139A, at pH 7.4 and 30°C); Shewanella oneidensis [Cao 2017]
- 0.26 mM for NADH (cofactor FMN, pH 7.4, 30°C); Escherichia coli [Langer 2013]
- 0.267 mM for NADH (mutant R21K/N121Q, pH 7.1, temperature not specified in the publication); Enterococcus faecalis [Sun 2017]
- 0.269 mM for NADH (cofactor roseoflavin mononucleotide, pH 7.4, 30°C); Escherichia coli [Langer 2013]
- 0.3158 mM for NADH (mutant enzyme N96A, at pH 7.4 and 30°C); Shewanella oneidensis [Cao 2017]
- 0.3433 mM for NADH (mutant enzyme R59A, at pH 7.4 and 30°C); Shewanella oneidensis [Cao 2017]
- 0.371 mM for NADH (mutant N121Q, pH 7.1, temperature not specified in the publication); Enterococcus faecalis [Sun 2017]
- 0.5307 mM for NADH (mutant enzyme S16A, at pH 7.4 and 30°C); Shewanella oneidensis [Cao 2017]
- 0.6551 mM for NADH (mutant enzyme Y119A, at pH 7.4 and 30°C); Shewanella oneidensis [Cao 2017]
- 15 mM for NADPH (pH 7.2, 25°C); Enterococcus faecalis [Punj 2009]

kcat:
- 0.85 s-1 for Orange I (wild type enzyme, at pH 8.5 and 25°C); Alkalihalobacillus wakoensis [Romero 2020]
- 1.06 s-1 for Orange I (mutant enzyme W60A, at pH 8.5 and 25°C); Alkalihalobacillus wakoensis [Romero 2020]
- 111 s-1 for 1,2-naphthoquinone (wild type enzyme, at pH 8.5 and 25°C); Alkalihalobacillus wakoensis [Romero 2020]
- 136 s-1 for menadione (mutant enzyme W60A, at pH 8.5 and 25°C); Alkalihalobacillus wakoensis [Romero 2020]
- 14420 s-1 for NADH (mutant enzyme N96A, at pH 7.4 and 30°C); Shewanella oneidensis [Cao 2017]
- 152 s-1 for 1,4-Naphthoquinone (mutant enzyme W60A, at pH 8.5 and 25°C); Alkalihalobacillus wakoensis [Romero 2020]
- 17170 s-1 for NADH (mutant enzyme Y119A, at pH 7.4 and 30°C); Shewanella oneidensis [Cao 2017]
- 19180 s-1 for NADH (mutant enzyme S16A, at pH 7.4 and 30°C); Shewanella oneidensis [Cao 2017]
- 20020 s-1 for Methyl red (mutant enzyme Y119A, at pH 7.4 and 30°C); Shewanella oneidensis [Cao 2017]
- 21480 s-1 for Methyl red (mutant enzyme R139A, at pH 7.4 and 30°C); Shewanella oneidensis [Cao 2017]
- 23680 s-1 for Methyl red (mutant enzyme R59A, at pH 7.4 and 30°C); Shewanella oneidensis [Cao 2017]
- 2900 s-1 for Methyl red (mutant enzyme N96A, at pH 7.4 and 30°C); Shewanella oneidensis [Cao 2017]
- 29390 s-1 for NADH (mutant enzyme H143A, at pH 7.4 and 30°C); Shewanella oneidensis [Cao 2017]
- 30200 s-1 for NADH (mutant enzyme R139A, at pH 7.4 and 30°C); Shewanella oneidensis [Cao 2017]
- 32130 s-1 for NADH (mutant enzyme R59A, at pH 7.4 and 30°C); Shewanella oneidensis [Cao 2017]
- 33860 s-1 for Methyl red (wild type enzyme, at pH 7.4 and 30°C); Shewanella oneidensis [Cao 2017]
- 33900 s-1 for NADH (wild type enzyme, at pH 7.4 and 30°C); Shewanella oneidensis [Cao 2017]
- 340 s-1 for 1,4-Naphthoquinone (wild type enzyme, at pH 8.5 and 25°C); Alkalihalobacillus wakoensis [Romero 2020]
- 387 s-1 for menadione (wild type enzyme, at pH 8.5 and 25°C); Alkalihalobacillus wakoensis [Romero 2020]
- 6350 s-1 for Methyl red (mutant enzyme H143A, at pH 7.4 and 30°C); Shewanella oneidensis [Cao 2017]
- 67 s-1 for 1,2-naphthoquinone (mutant enzyme W60A, at pH 8.5 and 25°C); Alkalihalobacillus wakoensis [Romero 2020]
- 68230 s-1 for NADH (mutant enzyme F117A, at pH 7.4 and 30°C); Shewanella oneidensis [Cao 2017]
- 70360 s-1 for Methyl red (mutant enzyme F117A, at pH 7.4 and 30°C); Shewanella oneidensis [Cao 2017]
- 9800 s-1 for Methyl red (mutant enzyme S16A, at pH 7.4 and 30°C); Shewanella oneidensis [Cao 2017]

References:
[Ito 2005] Ito, K.; Nakanishi, M.; Lee, W.-C.; Sasaki, H.; Zenno,S.; Saigo, K.; Kitade, Y.; Tanokura, M. Crystallization and preliminary X-ray analysis of AzoR (azoreductase) from Escherichia coli (2005), Acta Crystallogr. Sect. F, 61, 399-402 .
[Nakanishi 2001] Nakanishi, M.; Yatome, C.; Ishida, N.; Kitade, Y. Putative ACP phosphodiesterase gene (acpD) encodes an azoreductase (2001), J. Biol. Chem., 276, 46394-46399 .
[Ito 2008] Ito, K.; Nakanishi, M.; Lee, W.-C.; Zhi, Y.; Sasaki, H.; Zenno, S.; Saigo, K.; Kitade, Y.; Tanokura, M. Expansion of substrate specificity and catalytic mechanism of azoreductase by X-ray crystallography and site-directed mutagenesis (2008), J. Biol. Chem., 283, 13889-13896 .
[Qi 2016] Qi, J.; Schloemann, M.; Tischler, D. Biochemical characterization of an azoreductase from Rhodococcus opacus 1CP possessing methyl red degradation ability (2016), J. Mol. Catal. B, 130, 9-17 .
[Mercier 2013] Mercier, C.; Chalansonnet, V.; Orenga, S.; Gilbert, C. Characteristics of major Escherichia coli reductases involved in aerobic nitro and azo reduction (2013), J.Appl. Microbiol., 115, 1012-1022 .
[Correia 2011] Correia, B.; Chen, Z.; Mendes, S.; Martins, L.; Bento, I. Crystallization and preliminary X-ray diffraction analysis of the azoreductase PpAzoR from Pseudomonas putida MET94 (2011), Acta Crystallogr. Sect. F, 67, 121-123 .
[Ooi 2007] Ooi, T.; Shibata, T.; Sato, R.; Ohno, H.; Kinoshita, S.; Thuoc, T.; Taguchi, S. An azoreductase, aerobic NADH-dependent flavoprotein discovered from Bacillus sp. Functional expression and enzymatic characterization (2007), Appl. Microbiol. Biotechnol., 75, 377-386 .
[Matsumoto 2010] Matsumoto, K.; Mukai, Y.; Ogata, D.; Shozui, F.; Nduko, J.M.; Taguchi, S.; Ooi, T. Characterization of thermostable FMN-dependent NADH azoreductase from the moderate thermophile Geobacillus stearothermophilus (2010), Appl. Microbiol. Biotechnol., 86, 1431-1438 .
[Liu 2007] Liu, Z.; Chen, H.; Shaw, N.; Hopper, S.; Chen, L.; Chen, S.; Cerniglia, C.; Wang, B. Crystal structure of an aerobic FMN-dependent azoreductase (AzoA) from Enterococcus faecalis (2007), Arch. Biochem. Biophys., 463, 68-77 .
[Sun 2017] Sun, J.; Kweon, O.; Jin, J.; He, G.; Li, X.; Cerniglia, C.; Chen, H. Mutation network-based understanding of pleiotropic and epistatic mutational behavior of Enterococcus faecalis FMN-dependent azoreductase (2017), Biochem. Biophys. Rep., 12, 240-244 .
[Langer 2013] Langer, S.; Nakanishi, S.; Mathes, T.; Knaus, T.; Binter, A.; Macheroux, P.; Mase, T.; Miyakawa, T.; Tanokura, M.; Mack, M. The flavoenzyme azobenzene reductase AzoR from Escherichia coli binds roseoflavin mononucleotide (RoFMN) with high affinity and is less active in its RoFMN form (2013), Biochemistry, 52, 4288-4295 .
[Misal 2014] Misal, S.A.; Lingojwar, D.P.; Lokhande, M.N.; Lokhande, P.D.; Gawai, K.R. Enzymatic transformation of nitro-aromatic compounds by a flavin-free NADH azoreductase from Lysinibacillus sphaericus (2014), Biotechnol. Lett., 36, 127-131 .
[Feng 2015] Feng, J.; Han, T.; Zhang, M.; Zhou, Y.; Wu, Q. Application of 2D fluorescence correlation method to investigate the dilution-induced heterogeneous distribution of the bound FMN in azoreductase (2015), Chin. Chem. Lett., 26, 210-214 .
[Punj 2009] Punj, S.; John, G. Purification and identification of an FMN-dependent NAD(P)H azoreductase from Enterococcus faecalis (2009), Curr. Issues Mol. Biol., 11, 59-66 .
[Ooi 2012] Ooi, T.; Ogata, D.; Matsumoto, K.; Nakamura, G.; Yu, J.; Yao, M.; Kitamura, M.; Taguchi, S. Flavin-binding of azoreductase Direct evidences for dual-binding property of apo-azoreductase with FMN and FAD (2012), J. Mol. Catal. B, 74, 204-208 .
[Chen 2008] Chen, H.; Xu, H.; Kweon, O.; Chen, S.; Cerniglia, C. Functional role of Trp-105 of Enterococcus faecalis azoreductase (AzoA) as resolved by structural and mutational analysis (2008), Microbiology, 154, 2659-2667 .
[Chen 2004] Chen, H.; Wang, R.; Cerniglia, C. Molecular cloning, overexpression, purification, and characterization of an aerobic FMN-dependent azoreductase from Enterococcus faecalis (2004), Protein Expr. Purif., 34, 302-310 .
[Romero 2020] Romero, E.; Savino, S.; Fraaije, M.W.; Loncar, N. Mechanistic and crystallographic studies of azoreductase AzoA from Bacillus wakoensis A01 (2020), ACS Chem. Biol., 15, 504-512 .
[Valenzuela-Garcia 2020] Valenzuela-Garcia, L.I.; Zapata, B.L.; Ramirez-Ramirez, N.; Huchin-Mian, J.P.; Robleto, E.A.; Ayala-Garcia, V.M.; Pedraza-Reyes, M. Novel biochemical properties and physiological role of the flavin mononucleotide oxidoreductase YhdA from Bacillus subtilis (2020), Appl. Environ. Microbiol., 86, e01688-20 .
[Verma 2019] Verma, K.; Kundu, D.; Kundu, L.M.; Singh, A.K.; Dubey, V.K. Folding and stability of recombinant azoreductase enzyme from Chromobacterium violaceum (2019), Enzyme Microb. Technol., 131, 109433 .
[Qi 2017] Qi, J.; Anke, M.; Szymanska, K.; Tischler, D. Immobilization of Rhodococcus opacus 1CP azoreductase to obtain azo dye degrading biocatalysts operative at acidic pH (2017), Int. Biodeter. Biodegrad., 118, 89-94 .
[Cao 2017] Cao, X.; Di, M.; Wang, J. Expansion of the active site of the azoreductase from Shewanella oneidensis MR-1 (2017), J. Mol. Graph. Model., 78, 213-220 .
[Zahran 2019] Zahran, S.; Ali-Tammam, M.; Hashem, A.; Aziz, R.; Ali, A. Azoreductase activity of dye-decolorizing bacteria isolated from the human gut microbiota (2019), Sci. Rep., 9, 5508 .
[Fazeliyan 2021] Fazeliyan, E.; Sadeghi, M.; Forouzandeh, S.; Doosti, A.; Mohammadi Moghadam, F.; Sedehi, M.; Emadi, Z.; Sadeghi, R. Decolorization mechanism, identification of an FMN-dependent NADH-azoreductase from a moderately halotolerant Staphylococcus sp. MEH038S, and toxicity assessment of biotransformed metabolites (2021), Water Environ. Res., 93, 2072-2083 .